iECSF_1327: Intracellular demand
Organism: Escherichia coli SE15
7 reactions.

Boundary reactions, cytosol, leaves the system: P-Cresol; 5'-deoxyribose; Aminoacetaldehyde; S-Adenosyl-4-methylthio-2-oxobutanoate; (2R,4S)-2-methyl-2,3,3,4-tetrahydroxytetrahydrofuran; Oxamate.

Boundary reactions, periplasm, leaves the system: 2 3 2'3' Tetrakis beta hydroxymyristoyl D glucosaminyl 1 6 beta D glucosamine 1 4' bisphosphate.